PLA2G2A
Organism: Homo sapiens
Identifier: P14555
Protein name: Phospholipase A2, membrane associated

Regulation collected from pathway and interaction resources:
- Signalling regulators without a cited paper, each activates PLA2G2A: MAPK1, MAPK3, PLAA, PLCG1, PLCG2 [Wang]
- NFKB1 complex induces transcription of PLA2G2A [ExTRI, TRRUST; PMID 11899260, 19850938]
- NFKB1+NFKB2 complex induces transcription of PLA2G2A [ExTRI, TRRUST; PMID 11899260, 19850938]
- NFKB1+REL complex induces transcription of PLA2G2A [ExTRI, TRRUST; PMID 11899260, 19850938]
- NFKB1+RELA complex induces transcription of PLA2G2A [ExTRI, TRRUST; PMID 11899260, 19850938]
- NFKB1+RELB complex induces transcription of PLA2G2A [ExTRI, TRRUST; PMID 11899260, 19850938]
- NFKB2 complex induces transcription of PLA2G2A [ExTRI, TRRUST; PMID 11899260, 19850938]
- NFKB2+REL complex induces transcription of PLA2G2A [ExTRI, TRRUST; PMID 11899260, 19850938]
- NFKB2+RELA complex induces transcription of PLA2G2A [ExTRI, TRRUST; PMID 11899260, 19850938]
- NFKB2+RELB complex induces transcription of PLA2G2A [ExTRI, TRRUST; PMID 11899260, 19850938]
- REL complex induces transcription of PLA2G2A [ExTRI, TRRUST; PMID 11899260, 19850938]
- RELA complex induces transcription of PLA2G2A [ExTRI, TRRUST; PMID 11899260, 19850938]
- RELA+RELB complex induces transcription of PLA2G2A [ExTRI, TRRUST; PMID 11899260, 19850938]
- RELB complex induces transcription of PLA2G2A [ExTRI, TRRUST; PMID 11899260, 19850938]
- REL+RELA complex induces transcription of PLA2G2A [ExTRI, TRRUST; PMID 11899260, 19850938]
- REL+RELB complex induces transcription of PLA2G2A [ExTRI, TRRUST; PMID 11899260, 19850938]
- CTNNB1 (Catenin beta-1) induces transcription of PLA2G2A [TFactS; PMID 18519687]
- NFKB1 (Nuclear factor NF-kappa-B p105 subunit) induces transcription of PLA2G2A [TRRUST, DoRothEA confidence D; PMID 11899260]
- PPARA (Peroxisome proliferator-activated receptor alpha) induces transcription of PLA2G2A [ExTRI, NTNU.Curated; PMID 12782627]
- PPARD (Peroxisome proliferator-activated receptor delta) induces transcription of PLA2G2A [ExTRI, NTNU.Curated; PMID 17908795]
- RELA (Transcription factor p65) induces transcription of PLA2G2A [TRRUST, DoRothEA confidence D; PMID 11899260]
- Binding partners, no direction known: ALOX12 [HPRD, SPIKE; PMID 15474031]; CRMP1 [HPRD, SPIKE; PMID 16169070]; DCN [HPRD, SPIKE; PMID 10747008, 16189514]; PLA2G2A [BioGRID, HINT, HPRD, Lit-BM-17; PMID 12616631, 15299314, 1948070, 8831753, 2274785, 23482564, 27774123]

Intercellular roles and location: cell surface ligand, extracellular, intracellular, ligand, plasma membrane, receptor, secreted, secreted enzyme